Molecular characterization of Treponema denticola infection-induced bone and soft tissue transcriptional profiles.
Molecular characterization of Treponema denticola infection-induced bone and soft tissue transcriptional profiles. V. Bakthavatchalu, et al. Mol Oral Microbiol. ;25(4):260-274. PMC3011892, Figure 1

Cell adhesion (immune system) molecules pathway containing Treponema denticola differentially regulated genes in calvarial bone (A) and tissue (B) compared with sham-infected controls at P ≤ 0.05, adapted from Pathway Express and using the Kyoto Encyclopedia of Genes and Genomes nomenclature. Red indicates induction, blue indicates repression and green indicates no change in gene expression. An arrow indicates a molecular interaction resulting in activation of dendritic cells, macrophages, T cells (T-cell receptor signaling pathway), and a line without an arrowhead indicates a molecular interaction resulting in inhibition.

Possible Homo sapiens genes, matched automatically to the figure's text: APC, CD2, CD28, CD80, CTLA4, CD86, CD6, CD4, ITGAL, CD40, ICOS, ALCAM, CD226, ITGB2, PTPRC, CD22, SPN
